Relations of Homo sapiens QTRT2 in Comparative Toxicogenomics Database, through Pathway Commons
This database curates links between chemicals and genes. Its gene-to-gene pairs are inferred by rule, often only because both genes are linked to the same chemical, so the cited papers may not show a direct effect.

QTRT2 has its state changed by OGA.
QTRT2 is affected by 17beta-estradiol [PMID 31614463]; 4,4'-sulfonyldiphenol [PMID 31601247]; Arsenic [PMID 25304211]; CGP 52608 [PMID 28238834]; Cuprizon [PMID 34122009]; Resveratrol [PMID 23557933]; aflatoxin B1 [PMID 27153756]; benzo[a]pyrene [PMID 27901495]; cannabidiol [PMID 34122009]; cisplatin [PMID 27392435]; cyclosporin A [PMID 20106945]; diethylstilbestrol [PMID 36621641]; doxorubicin [PMID 29803840]; enzyme inhibitor [PMID 23301498]; ethyl methanesulfonate [PMID 23649840]; ivermectin [PMID 32959892]; lead(0) [PMID 28903495]; paracetamol [PMID 21420995]; sunitinib [PMID 31533062]; trichostatin A [PMID 28542535]; valproic acid [PMID 25979313].
QTRT2 is in a complex with RORA.